rgs14a (ZFIN:ZDB-GENE-030131-5579)
GO-CAM causal activity model. Organism: Danio rerio.

Annotated activities:
- rgs14a acts causally upstream of or within primordial germ cell migration [mutant phenotype: PMID 25049415]